MNXR196137: reaction in the MetaNetX namespace

Reaction: lupanine (MNXM1371490) = cadaverine (MNXM943)
Not balanced or not checked.

The same reaction in each source database:
- KEGG R08421: Cadaverine <=> Lupanine
